# Elf3 (E74-like factor 3)

Organism: Mus musculus
Source: TRRUST v2
Content: regulatory links found by sentence-based text mining and checked by hand

Activated targets (2):
- Tgfbr2 (transforming growth factor, beta receptor II): PMID 14976186, 20054123, 20079749
- Angpt1 (angiopoietin 1): PMID 14715662

Targets, direction not stated (2):
- Tgfb1 (transforming growth factor, beta 1): PMID 10644990
- Tlr11 (toll-like receptor 11): PMID 19801549
